EC 3.4.21.21: coagulation factor VIIa (BRENDA) (part 2 of 5)
Reaction: Selective cleavage of Arg-/-Ile bond in factor X to form factor Xa

Persson, E.; Bak, H.; Olsen, O.H. Substitution of valine for leucine 305 in factor VIIa increases the intrinsic enzymatic activity (2001), J. Biol. Chem., 276, 29195-29199.
Organisms: Homo sapiens
Substrates and products: factor X + H2O -> ?
Activators (+): tissue factor (activates)
Inhibitors (-): antithrombin III (in presence of heparin); D-Phe-Phe-Arg-chloromethyl ketone
KM: 0.0027 mM for Factor X (wild-type enzyme, in absence of tissue factor); 0.0029 mM for Factor X (mutant enzyme L305V, in absence of tissue factor); 0.003 mM for Factor X (mutant enzyme L305V/M306D/D309S, in absence of tissue factor)
kcat: 0.486 s-1 for Factor X (wild-type enzyme, in absence of tissue factor); 1.32 s-1 for Factor X (mutant enzyme L305V/M306D/D309S, in absence of tissue factor); 1.74 s-1 for Factor X (mutant enzyme L305V, in absence of tissue factor)
Variants: F374P (the specific clotting activity in presence of tissue factor is 50% of that of the wild-type factor VIIa); L305V (mutant enzyme exhibits an increased rate of inhibition as compared with wild-type enzyme, both by D-Phe-Phe-Arg-chloromethyl ketone and antithombin III in presence of heparin. In complex with tissue factor both the amydolytic activity and the proteolytic activity are similar to that of the wild-type activity.The specific clotting activity in presence of tissue factor is 93% of that of the wild-type factor VIIa); L305V/M306D/D309S (amidylatic and proteolytic activity are virtually unaffected by the presence of tissue factor, 1.1fold increase. The specific clotting activity in presence of tissue factor is about 1% of that of the wild-type factor VIIa)

Nelsestuen, G.L.; Stone, M.; Martinez, M.B.; Harvey, S.B.; Foster, D.; Kisiel, W. Elevated function of blood clotting factor VIIa mutants that have enhanced affinity for membranes: behavior in a diffusion-limited reaction (2001), J. Biol. Chem., 276, 39825-39831.
Organisms: Homo sapiens
Variants: P10Q/Q32E (mutant enzyme with elevated affinity for membrane. Phospholipid and cell-based assays show that mutant enzyme has an up to 40fold higher function then wild-type enzyme in both tissue-factor dependent reaction and in tissue factor independent reaction)

Petrovan, R.J.; Ruf, W. Residue Met(156) contributes to the labile enzyme conformation of coagulation factor VIIa (2001), J. Biol. Chem., 276, 6616-6620.
Organisms: Homo sapiens
Substrates and products: factor X + H2O -> ?; N-methylsulfonyl-D-Phe-Gly-Arg-p-nitroanilide + H2O -> N-methylsulfonyl-D-Phe-Gly-Arg + p-nitroaniline (i.e. chromozym t-PA)
KM: 1.1 mM for N-methylsulfonyl-D-Phe-Gly-Arg-p-nitroanilide (pH 8.0, 37°C, wild-type enzyme, addition of tissue factor); 1.2 mM for N-methylsulfonyl-D-Phe-Gly-Arg-p-nitroanilide (pH 8.0, 37°C, mutant enzyme M156Q, addition of tissue factor); 5.3 mM for N-methylsulfonyl-D-Phe-Gly-Arg-p-nitroanilide (pH 8.0, 37°C, mutant enzyme M156Q); 7.6 mM for N-methylsulfonyl-D-Phe-Gly-Arg-p-nitroanilide (pH 7.4, 37°C); 61 mM for Factor X (pH 7.4, 37°C, wild-type enzyme); 68 mM for Factor X (pH 7.4, 37°C, mutant enzyme)
kcat: 8 s-1 for Factor X (pH 7.4, 37°C, wild-type enzyme); 10.2 s-1 for Factor X (pH 7.4, 37°C, mutant enzyme); 12.1 s-1 for N-methylsulfonyl-D-Phe-Gly-Arg-p-nitroanilide (pH 8.0, 37°C, wild-type enzyme); 24.6 s-1 for N-methylsulfonyl-D-Phe-Gly-Arg-p-nitroanilide (pH 8.0, 37°C, mutant enzyme M156Q); 49.1 s-1 for N-methylsulfonyl-D-Phe-Gly-Arg-p-nitroanilide (pH 8.0, 37°C, wild-type enzyme, addition of tissue factor); 49.8 s-1 for N-methylsulfonyl-D-Phe-Gly-Arg-p-nitroanilide (pH 8.0, 37°C, mutant enzyme M156Q, addition of tissue factor)
Variants: M156Q (mutation has no influence on the amidolytic and proteolytic activity of tissue factor bound enzyme, increased affinity for tissue factor)

Maun, H.R.; Eigenbrot, C.; Lazarus, R.A. Engineering exosite peptides for complete inhibition of factor VIIa using a protease switch with substrate phage (2003), J. Biol. Chem., 278, 21823-21830.
Organisms: Homo sapiens
Inhibitors (-): EEWEVLCWTWETCER (maximal inhibition to 74%, IC50: 1.5 nM); EEWEVLCWTWETCERGEGVEEELWEWR (maximal inhibition to 99%, IC50: 230 pM)
IC50: 0.00000023 mM for EEWEVLCWTWETCERGEGVEEELWEWR (maximal inhibition to 99%, IC50: 230 pM); 0.0000015 mM for EEWEVLCWTWETCER (maximal inhibition to 74%, IC50: 1.5 nM)

Parlow, J.J.; Dice, T.A.; Lachance, R.M.; Girard, T.J.; Stevens, A.M.; Stegeman, R.A.; Stallings, W.C.; Kurumbail, R.G.; South, M.S. Polymer-assisted solution-phase library synthesis and crystal structure of alpha-ketothiazoles as tissue factor VIIa inhibitors (2003), J. Med. Chem., 46, 4043-4049.
Organisms: Homo sapiens
Substrates and products: N-methylsulfonyl-D-Phe-Gly-Arg-p-nitroanilide + H2O -> N-methylsulfonyl-D-Phe-Gly-Arg + p-nitroaniline
Inhibitors (-): 3-methyl-2-(3-phenyl-2-phenylmethanesulfonylamino-propionylamino)-pentanoic acid [4-guanidino-1-(thiazole-2-carbonyl)-butyl]-amide (IC50: 300 nM, reversible, covalent); 3-phenyl-2-phenylmethanesulfonylamino-propionamide (IC50: 0.00145 mM, reversible, covalent); 4,4-dimethyl-2-(3-phenyl-2-phenylmethanesulfonylamino-propionylamino)-pentanoic acid [4-guanidino-1-(thiazole-2-carbonyl)-butyl]-amide (IC50: 700 nM, reversible, covalent); 6-dimethylamino-2-(3-phenyl-2-phenylmethanesulfonylamino-propionylamino)-hexanoic acid [4-guanidino-1-(thiazole-2-carbonyl)-butyl]-amide (IC50: 0.00282 mM, reversible, covalent); N-[1-[4-guanidino-1-(thiazole-2-carbonyl)-butylcarbamoyl]-2-(3,4,5-trifluoro-phenyl)-ethyl]-3-phenyl-2-phenylmethanesulfonylamino-propionamide (IC50: 200 nM, reversible, covalent); N-[1-[4-guanidino-1-(thiazole-2-carbonyl)-butylcarbamoyl]-2-(3-trifluoromethyl-phenyl)-ethyl]-3-phenyl-2-phenylmethanesulfonylamino-propionamide (IC50: 800 nM, reversible, covalent); N-[1-[4-guanidino-1-(thiazole-2-carbonyl)-butylcarbamoyl]-2-(4-iodo-phenyl)-ethyl]-3-phenyl-2-phenylmethanesulfonylamino-propionamide (IC50: 0.00156 mM, reversible, covalent); N-[1-[4-guanidino-1-(thiazole-2-carbonyl)-butylcarbamoyl]-2-(4-nitro-phenyl)-ethyl]-3-phenyl-2-phenylmethanesulfonylamino-propionamide (IC50: 0.00588 mM, reversible, covalent); N-[1-[4-guanidino-1-(thiazole-2-carbonyl)-butylcarbamoyl]-2-hydroxy-ethyl]-3-phenyl-2-phenylmethanesulfonylamino-propionamide (IC50: 110 nM, reversible, covalent); N-[1-[4-guanidino-1-(thiazole-2-carbonyl)-butylcarbamoyl]-2-m-tolyl-ethyl]-3-phenyl-2-phenylmethanesulfonylamino-propionamide (IC50: 170 nM, reversible, covalent); N-[1-[4-guanidino-1-(thiazole-2-carbonyl)-butylcarbamoyl]-2-naphthalen-1-yl-ethyl]-3-phenyl-2-phenylmethanesulfonylamino-propionamide (IC50: 0.0056 mM, reversible, covalent); N-[1-[4-guanidino-1-(thiazole-2-carbonyl)-butylcarbamoyl]-2-naphthalen-2-yl-ethyl]-3-phenyl-2-phenylmethanesulfonylamino-propionamide (IC50: 0.00195 mM, reversible, covalent); N-[1-[4-guanidino-1-(thiazole-2-carbonyl)-butylcarbamoyl]-2-o-tolyl-ethyl]-3-phenyl-2-phenylmethanesulfonylamino-propionamide (IC50: 240 nM, reversible, covalent); N-[1-[4-guanidino-1-(thiazole-2-carbonyl)-butylcarbamoyl]-2-p-tolyl-ethyl]-3-phenyl-2-phenylmethanesulfonylamino-propionamide (IC50: 0.00129 mM, reversible, covalent); N-[1-[4-guanidino-1-(thiazole-2-carbonyl)-butylcarbamoyl]-2-phenyl-ethyl]-3-phenyl-2-phenylmethanesulfonylamino-propionamide (IC50: 42 nM, reversible, covalent); N-[1-[4-guanidino-1-(thiazole-2-carbonyl)-butylcarbamoyl]-2-pyridin-3-yl-ethyl]-3-phenyl-2-phenylmethanesulfonylamino-propionamide (IC50: 200 nM, reversible, covalent); N-[2-(1-benzyl-1H-imidazol-4-yl)-1-[4-guanidino-1-(thiazole-2-carbonyl)-butylcarbamoyl]-ethyl]-3-phenyl-2-phenylmethanesulfonylamino-propionamide (IC50: 0.00997 mM, reversible, covalent); N-[2-(2,6-dimethyl-phenyl)-1-[4-guanidino-1-(thiazole-2-carbonyl)-butylcarbamoyl]-ethyl]-3-phenyl-2-phenylmethanesulfonylamino-propionamide (IC50: 700 nM, reversible, covalent); N-[2-(2-fluoro-phenyl)-1-[4-guanidino-1-(thiazole-2-carbonyl)-butylcarbamoyl]-ethyl]-3-phenyl-2-phenylmethanesulfonylamino-propionamide (IC50: 90 nM, reversible, covalent); N-[2-(3,4-difluoro-phenyl)-1-[4-guanidino-1-(thiazole-2-carbonyl)-butylcarbamoyl]-ethyl]-3-phenyl-2-phenylmethanesulfonylamino-propionamide (IC50: 160 nM, reversible, covalent); N-[2-(3,5-difluoro-phenyl)-1-[4-guanidino-1-(thiazole-2-carbonyl)-butylcarbamoyl]-ethyl]-3-phenyl-2-phenylmethanesulfonylamino-propionamide (IC50: 190 nM, reversible, covalent); N-[2-(3-chloro-phenyl)-1-[4-guanidino-1-(thiazole-2-carbonyl)-butylcarbamoyl]-ethyl]-3-phenyl-2-phenylmethanesulfonylamino-propionamide (IC50: 230 nM, reversible, covalent); N-[2-(3-fluoro-phenyl)-1-[4-guanidino-1-(thiazole-2-carbonyl)-butylcarbamoyl]-ethyl]-3-phenyl-2-phenylmethanesulfonylamino-propionamide (IC50: 200 nM, reversible, covalent); N-[2-(4-acetylamino-phenyl)-1-[4-guanidino-1-(thiazole-2-carbonyl)-butylcarbamoyl]-ethyl]-3-phenyl-2-phenylmethanesulfonylamino-propionamide (IC50: 570 nM, reversible, covalent)
Inhibitors (-): N-[2-(4-bromo-phenyl)-1-[4-guanidino-1-(thiazole-2-carbonyl)-butylcarbamoyl]-ethyl]-3-phenyl-2-phenylmethanesulfonylamino-propionamide (IC50: 760 nM, reversible, covalent); N-[2-(4-chloro-phenyl)-1-[4-guanidino-1-(thiazole-2-carbonyl)-butylcarbamoyl]-ethyl]-3-phenyl-2-phenylmethanesulfonylamino-propionamide (IC50: 680 mM, reversible, covalent); N-[2-(4-cyano-phenyl)-1-[4-guanidino-1-(thiazole-2-carbonyl)-butylcarbamoyl]-ethyl]-3-phenyl-2-phenylmethanesulfonylamino-propionamide (IC50: 340 nM, reversible, covalent); N-[2-(4-fluoro-phenyl)-1-[4-guanidino-1-(thiazole-2-carbonyl)-butylcarbamoyl]-ethyl]-3-phenyl-2-phenylmethanesulfonylamino-propionamide (IC50: 170 nM, reversible, covalent); N-[2-benzo[b]thiophen-3-yl-1-[4-guanidino-1-(thiazole-2-carbonyl)-butylcarbamoyl]-ethyl]-3-phenyl-2-phenylmethanesulfonylamino-propionamide (IC50: 0.0005 mM, reversible, covalent); N-[2-benzyloxy-1-[4-guanidino-1-(thiazole-2-carbonyl)-butylcarbamoyl]-ethyl]-3-phenyl-2-phenylmethanesulfonylamino-propionamide (IC50: 0.00153 mM, reversible, covalent); N-[2-biphenyl-3-yl-1-[4-guanidino-1-(thiazole-2-carbonyl)-butylcarbamoyl]-ethyl]-3-phenyl-2-phenylmethanesulfonylamino-propionamide (IC50: 0.00183 mM, reversible, covalent); N-[2-biphenyl-4-yl-1-[4-guanidino-1-(thiazole-2-carbonyl)-butylcarbamoyl]-ethyl]-3-phenyl-2-phenylmethanesulfonylamino-propionamide (IC50: 0.0178 mM, reversible, covalent); N-[2-cyclohexyl-1-[4-guanidino-1-(thiazole-2-carbonyl)-butylcarbamoyl]-ethyl]-3-phenyl-2-phenylmethanesulfonylamino-propionamide (IC50: 0.0033 mM, reversible, covalent); N-[2-cyclopropyl-1-[4-guanidino-1-(thiazole-2-carbonyl)-butylcarbamoyl]-ethyl]-3-phenyl-2-phenylmethanesulfonylamino-propionamide (IC50: 820 nM, reversible, covalent); N-[4-guanidino-1-(thiazole-2-carbonyl)-butyl]-3-(3-phenyl-2-phenylmethanesulfonylamino-propionylamino)-succinamic acid cyclohexyl ester (IC50: 0.00318 mM, reversible, covalent); N-[4-guanidino-1-(thiazole-2-carbonyl)-butyl]-4-methanesulfonyl-2-(3-phenyl-2-phenylmethanesulfonylamino-propionylamino)-butyramide (IC50: 0.0137 mM, reversible, covalent); N-[4-guanidino-1-(thiazole-2-carbonyl)-butyl]-4-phenyl-2-(3-phenyl-2-phenylmethanesulfonylamino-propionylamino)-butyramide (IC50: 900 nM, reversible, covalent); N1-[4-guanidino-1-(thiazole-2-carbonyl)-butyl]-2-(3-phenyl-2-phenylmethanesulfonylamino-propionylamino)-succinamide (IC50: 0.00103 mM, reversible, covalent)
IC50: 0.000042 mM for N-[1-[4-guanidino-1-(thiazole-2-carbonyl)-butylcarbamoyl]-2-phenyl-ethyl]-3-phenyl-2-phenylmethanesulfonylamino-propionamide (IC50: 42 nM, reversible, covalent); 0.00009 mM for N-[2-(2-fluoro-phenyl)-1-[4-guanidino-1-(thiazole-2-carbonyl)-butylcarbamoyl]-ethyl]-3-phenyl-2-phenylmethanesulfonylamino-propionamide (IC50: 90 nM, reversible, covalent); 0.00011 mM for N-[1-[4-guanidino-1-(thiazole-2-carbonyl)-butylcarbamoyl]-2-hydroxy-ethyl]-3-phenyl-2-phenylmethanesulfonylamino-propionamide (IC50: 110 nM, reversible, covalent); 0.00016 mM for N-[2-(3,4-difluoro-phenyl)-1-[4-guanidino-1-(thiazole-2-carbonyl)-butylcarbamoyl]-ethyl]-3-phenyl-2-phenylmethanesulfonylamino-propionamide (IC50: 160 nM, reversible, covalent); 0.00017 mM for N-[2-(4-fluoro-phenyl)-1-[4-guanidino-1-(thiazole-2-carbonyl)-butylcarbamoyl]-ethyl]-3-phenyl-2-phenylmethanesulfonylamino-propionamide (IC50: 170 nM, reversible, covalent); 0.00017 mM for N-[1-[4-guanidino-1-(thiazole-2-carbonyl)-butylcarbamoyl]-2-m-tolyl-ethyl]-3-phenyl-2-phenylmethanesulfonylamino-propionamide (IC50: 170 nM, reversible, covalent); 0.00019 mM for N-[2-(3,5-difluoro-phenyl)-1-[4-guanidino-1-(thiazole-2-carbonyl)-butylcarbamoyl]-ethyl]-3-phenyl-2-phenylmethanesulfonylamino-propionamide (IC50: 190 nM, reversible, covalent); 0.0002 mM for N-[1-[4-guanidino-1-(thiazole-2-carbonyl)-butylcarbamoyl]-2-pyridin-3-yl-ethyl]-3-phenyl-2-phenylmethanesulfonylamino-propionamide (IC50: 200 nM, reversible, covalent); 0.0002 mM for N-[2-(3-fluoro-phenyl)-1-[4-guanidino-1-(thiazole-2-carbonyl)-butylcarbamoyl]-ethyl]-3-phenyl-2-phenylmethanesulfonylamino-propionamide (IC50: 200 nM, reversible, covalent); 0.0002 mM for N-[1-[4-guanidino-1-(thiazole-2-carbonyl)-butylcarbamoyl]-2-(3,4,5-trifluoro-phenyl)-ethyl]-3-phenyl-2-phenylmethanesulfonylamino-propionamide (IC50: 200 nM, reversible, covalent); 0.00023 mM for N-[2-(3-chloro-phenyl)-1-[4-guanidino-1-(thiazole-2-carbonyl)-butylcarbamoyl]-ethyl]-3-phenyl-2-phenylmethanesulfonylamino-propionamide (IC50: 230 nM, reversible, covalent); 0.00024 mM for N-[1-[4-guanidino-1-(thiazole-2-carbonyl)-butylcarbamoyl]-2-o-tolyl-ethyl]-3-phenyl-2-phenylmethanesulfonylamino-propionamide (IC50: 240 nM, reversible, covalent); 0.0003 mM for 3-methyl-2-(3-phenyl-2-phenylmethanesulfonylamino-propionylamino)-pentanoic acid [4-guanidino-1-(thiazole-2-carbonyl)-butyl]-amide (IC50: 300 nM, reversible, covalent); 0.00034 mM for N-[2-(4-cyano-phenyl)-1-[4-guanidino-1-(thiazole-2-carbonyl)-butylcarbamoyl]-ethyl]-3-phenyl-2-phenylmethanesulfonylamino-propionamide (IC50: 340 nM, reversible, covalent); 0.0005 mM for N-[2-benzo[b]thiophen-3-yl-1-[4-guanidino-1-(thiazole-2-carbonyl)-butylcarbamoyl]-ethyl]-3-phenyl-2-phenylmethanesulfonylamino-propionamide (IC50: 0.0005 mM, reversible, covalent); 0.00057 mM for N-[2-(4-acetylamino-phenyl)-1-[4-guanidino-1-(thiazole-2-carbonyl)-butylcarbamoyl]-ethyl]-3-phenyl-2-phenylmethanesulfonylamino-propionamide (IC50: 570 nM, reversible, covalent); 0.0007 mM for 4,4-dimethyl-2-(3-phenyl-2-phenylmethanesulfonylamino-propionylamino)-pentanoic acid [4-guanidino-1-(thiazole-2-carbonyl)-butyl]-amide (IC50: 700 nM, reversible, covalent); 0.0007 mM for N-[2-(2,6-dimethyl-phenyl)-1-[4-guanidino-1-(thiazole-2-carbonyl)-butylcarbamoyl]-ethyl]-3-phenyl-2-phenylmethanesulfonylamino-propionamide (IC50: 700 nM, reversible, covalent); 0.00076 mM for N-[2-(4-bromo-phenyl)-1-[4-guanidino-1-(thiazole-2-carbonyl)-butylcarbamoyl]-ethyl]-3-phenyl-2-phenylmethanesulfonylamino-propionamide (IC50: 760 nM, reversible, covalent); 0.0008 mM for N-[1-[4-guanidino-1-(thiazole-2-carbonyl)-butylcarbamoyl]-2-(3-trifluoromethyl-phenyl)-ethyl]-3-phenyl-2-phenylmethanesulfonylamino-propionamide (IC50: 800 nM, reversible, covalent); 0.00082 mM for N-[2-cyclopropyl-1-[4-guanidino-1-(thiazole-2-carbonyl)-butylcarbamoyl]-ethyl]-3-phenyl-2-phenylmethanesulfonylamino-propionamide (IC50: 820 nM, reversible, covalent); 0.0009 mM for N-[4-guanidino-1-(thiazole-2-carbonyl)-butyl]-4-phenyl-2-(3-phenyl-2-phenylmethanesulfonylamino-propionylamino)-butyramide (IC50: 900 nM, reversible, covalent)
IC50: 0.00103 mM for N1-[4-guanidino-1-(thiazole-2-carbonyl)-butyl]-2-(3-phenyl-2-phenylmethanesulfonylamino-propionylamino)-succinamide (IC50: 0.00103 mM, reversible, covalent); 0.00129 mM for N-[1-[4-guanidino-1-(thiazole-2-carbonyl)-butylcarbamoyl]-2-p-tolyl-ethyl]-3-phenyl-2-phenylmethanesulfonylamino-propionamide (IC50: 0.00129 mM, reversible, covalent); 0.00145 mM for 3-phenyl-2-phenylmethanesulfonylamino-propionamide (IC50: 0.00145 mM, reversible, covalent); 0.00153 mM for N-[2-benzyloxy-1-[4-guanidino-1-(thiazole-2-carbonyl)-butylcarbamoyl]-ethyl]-3-phenyl-2-phenylmethanesulfonylamino-propionamide (IC50: 0.00153 mM, reversible, covalent); 0.00156 mM for N-[1-[4-guanidino-1-(thiazole-2-carbonyl)-butylcarbamoyl]-2-(4-iodo-phenyl)-ethyl]-3-phenyl-2-phenylmethanesulfonylamino-propionamide (IC50: 0.00156 mM, reversible, covalent); 0.00183 mM for N-[2-biphenyl-3-yl-1-[4-guanidino-1-(thiazole-2-carbonyl)-butylcarbamoyl]-ethyl]-3-phenyl-2-phenylmethanesulfonylamino-propionamide (IC50: 0.00183 mM, reversible, covalent); 0.00195 mM for N-[1-[4-guanidino-1-(thiazole-2-carbonyl)-butylcarbamoyl]-2-naphthalen-2-yl-ethyl]-3-phenyl-2-phenylmethanesulfonylamino-propionamide (IC50: 0.00195 mM, reversible, covalent); 0.00282 mM for 6-dimethylamino-2-(3-phenyl-2-phenylmethanesulfonylamino-propionylamino)-hexanoic acid [4-guanidino-1-(thiazole-2-carbonyl)-butyl]-amide (IC50: 0.00282 mM, reversible, covalent); 0.00318 mM for N-[4-guanidino-1-(thiazole-2-carbonyl)-butyl]-3-(3-phenyl-2-phenylmethanesulfonylamino-propionylamino)-succinamic acid cyclohexyl ester (IC50: 0.00318 mM, reversible, covalent); 0.0033 mM for N-[2-cyclohexyl-1-[4-guanidino-1-(thiazole-2-carbonyl)-butylcarbamoyl]-ethyl]-3-phenyl-2-phenylmethanesulfonylamino-propionamide (IC50: 0.0033 mM, reversible, covalent); 0.0056 mM for N-[1-[4-guanidino-1-(thiazole-2-carbonyl)-butylcarbamoyl]-2-naphthalen-1-yl-ethyl]-3-phenyl-2-phenylmethanesulfonylamino-propionamide (IC50: 0.0056 mM, reversible, covalent); 0.00588 mM for N-[1-[4-guanidino-1-(thiazole-2-carbonyl)-butylcarbamoyl]-2-(4-nitro-phenyl)-ethyl]-3-phenyl-2-phenylmethanesulfonylamino-propionamide (IC50: 0.00588 mM, reversible, covalent); 0.00997 mM for N-[2-(1-benzyl-1H-imidazol-4-yl)-1-[4-guanidino-1-(thiazole-2-carbonyl)-butylcarbamoyl]-ethyl]-3-phenyl-2-phenylmethanesulfonylamino-propionamide (IC50: 0.00997 mM, reversible, covalent); 0.0137 mM for N-[4-guanidino-1-(thiazole-2-carbonyl)-butyl]-4-methanesulfonyl-2-(3-phenyl-2-phenylmethanesulfonylamino-propionylamino)-butyramide (IC50: 0.0137 mM, reversible, covalent); 0.0178 mM for N-[2-biphenyl-4-yl-1-[4-guanidino-1-(thiazole-2-carbonyl)-butylcarbamoyl]-ethyl]-3-phenyl-2-phenylmethanesulfonylamino-propionamide (IC50: 0.0178 mM, reversible, covalent); 680 mM for N-[2-(4-chloro-phenyl)-1-[4-guanidino-1-(thiazole-2-carbonyl)-butylcarbamoyl]-ethyl]-3-phenyl-2-phenylmethanesulfonylamino-propionamide (IC50: 680 mM, reversible, covalent)

Parlow, J.J.; Case, B.L.; Dice, T.A.; Fenton, R.L.; Hayes, M.J.; Jones, D.E.; Neumann, W.L.; Wood, R.S.; Lachance, R.M.; Girard, T.J.; Nicholson, N.S.; Clare, M.; Stegeman, R.A.; Stevens, A.M.; Stallings, W.C.; Kurumbail, R.G.; South, M.S. Design, parallel synthesis, and crystal structures of pyrazinone antithrombotics as selective inhibitors of the tissue factor VIIa complex (2003), J. Med. Chem., 46, 4050-4062.
Organisms: Homo sapiens
Substrates and products: N-methylsulfonyl-D-Phe-Gly-Arg-p-nitroanilide + H2O -> N-methylsulfonyl-D-Phe-Gly-Arg + p-nitroaniline
Inhibitors (-): 2-(3-allylamino-5-chloro-2-oxo-6-phenyl-2H-pyrazin-1-yl)-N-(4-carbamimidoyl-benzyl)-acetamide (pH 8.0, IC50: 700 nM); 2-(3-benzylamino-5-chloro-2-oxo-6-phenyl-2H-pyrazin-1-yl)-N-(4-carbamimidoyl-benzyl)-acetamide (pH 8.0, IC50: 770 nM); 2-(3-benzylsulfanyl-5-chloro-2-oxo-6-phenyl-2H-pyrazin-1-yl)-N-(4-carbamimidoyl-benzyl)-acetamide (pH 8.0, IC50: 0.0064 mM); 2-(3-butylamino-5-chloro-2-oxo-6-phenyl-2H-pyrazin-1-yl)-N-(4-carbamimidoyl-benzyl)-acetamide (pH 8.0, IC50: 0.0032 mM); 2-[3-(2-amino-ethylamino)-5-chloro-2-oxo-6-phenyl-2H-pyrazin-1-yl]-N-(4-carbamimidoyl-benzyl)-acetamide (pH 8.0, IC50: 0.0021 mM); 2-[3-(3-amino-propylamino)-5-chloro-2-oxo-6-phenyl-2H-pyrazin-1-yl]-N-(4-carbamimidoyl-benzyl)-acetamide (pH 8.0, IC50: 890 nM); 2-[3-(4-amino-butylamino)-5-chloro-2-oxo-6-phenyl-2H-pyrazin-1-yl]-N-(4-carbamimidoyl-benzyl)-acetamide (pH 8.0, IC50: 980 nM); 2-[3-(4-tert-butyl-cyclohexylamino)-5-chloro-2-oxo-6-phenyl-2H-pyrazin-1-yl]-N-(4-carbamimidoyl-benzyl)-acetamide (pH 8.0, IC50: 0.003 mM); 2-[3-(adamantan-1-ylamino)-5-chloro-2-oxo-6-phenyl-2H-pyrazin-1-yl]-N-(4-carbamimidoyl-benzyl)-acetamide (pH 8.0, IC50: 0.013 mM); 2-[6-(3-acetylamino-phenyl)-5-chloro-2-oxo-3-phenethylamino-2H-pyrazin-1-yl]-N-(4-carbamimidoyl-benzyl)-acetamide (pH 8.0, IC50: 0.00161 mM); 2-[6-(3-amino-phenyl)-5-chloro-2-oxo-3-phenethylamino-2H-pyrazin-1-yl]-N-(4-carbamimidoyl-benzyl)-acetamide (pH 8.0, IC50: 70 nM); 2-[6-(3-amino-phenyl)-5-chloro-3-cyclobutylamino-2-oxo-2H-pyrazin-1-yl]-N-(4-carbamimidoyl-benzyl)-acetamide (pH 8.0, IC50: 20 nM); 2-[6-(3-amino-phenyl)-5-chloro-3-isopropylamino-2-oxo-2H-pyrazin-1-yl]-N-(4-carbamimidoyl-benzyl)-acetamide (pH 8.0, IC50: 20 nM); 2-[6-(3-bromo-phenyl)-5-chloro-3-cyclobutylamino-2-oxo-2H-pyrazin-1-yl]-N-(4-carbamimidoyl-benzyl)-acetamide (pH 8.0, IC50: 0.0042 mM); 3-amino-5-[1-[2-([4-[amino(imino)methyl]benzyl]amino)-2-oxoethyl]-3-chloro-5-(isopropylamino)-6-oxo-1,6-dihydropyrazin-2-yl]benzoic acid (pH 8.0, IC50: 16 nM, potent and highly selective inhibitor, selectivity versus factor Xa and thrombin); 3-[1-[(4-carbamimidoyl-benzylcarbamoyl)-methyl]-3-chloro-5-isopropylamino-6-oxo-1,6-dihydro-pyrazin-2-yl]-benzoic acid (pH 8.0, IC50: 360 nM); 3-[1-[(4-carbamimidoyl-benzylcarbamoyl)-methyl]-3-chloro-5-isopropylamino-6-oxo-1,6-dihydro-pyrazin-2-yl]-benzoic acid methyl ester (pH 8.0, IC50: 780 nM); N-(3-[1-[(4-carbamimidoyl-benzylcarbamoyl)-methyl]-3-chloro-6-oxo-5-phenethylamino-1,6-dihydro-pyrazin-2-yl]-phenyl)-2,2,2-trifluoro-acetamide (pH 8.0, IC50: 450 nM); N-(4-carbamimidoyl-benzyl)-2-(2-oxo-3-phenethylamino-6-phenyl-2H-pyrazin-1-yl)-acetamide (pH 8.0, IC50: 340 nM); N-(4-carbamimidoyl-benzyl)-2-(5-chloro-2-oxo-3-phenethylamino-6-m-tolyl-2H-pyrazin-1-yl)-acetamide (pH 8.0, IC50: 0.001 mM); N-(4-carbamimidoyl-benzyl)-2-(5-chloro-2-oxo-3-phenethylamino-6-o-tolyl-2H-pyrazin-1-yl)-acetamide (pH 8.0, IC50: 430 nM); N-(4-carbamimidoyl-benzyl)-2-(5-chloro-2-oxo-3-phenethylamino-6-p-tolyl-2H-pyrazin-1-yl)-acetamide (pH 8.0, IC50: 0.00414 mM); N-(4-carbamimidoyl-benzyl)-2-(5-chloro-2-oxo-3-phenethylamino-6-phenyl-2H-pyrazin-1-yl)-acetamide (pH 8.0, IC50: 630 nM); N-(4-carbamimidoyl-benzyl)-2-(5-chloro-2-oxo-6-phenyl-3-phenylamino-2H-pyrazin-1-yl)-acetamide (pH 8.0, IC50: 0.0112 mM); N-(4-carbamimidoyl-benzyl)-2-(5-chloro-2-oxo-6-phenyl-3-prop-2-ynylamino-2H-pyrazin-1-yl)-acetamide (pH 8.0, IC50: 720 nM); N-(4-carbamimidoyl-benzyl)-2-(5-chloro-2-oxo-6-phenyl-3-propylamino-2H-pyrazin-1-yl)-acetamide (pH 8.0, IC50: 400 nM); N-(4-carbamimidoyl-benzyl)-2-(5-chloro-2-oxo-6-phenyl-3-pyrrolidin-1-yl-2H-pyrazin-1-yl)-acetamide (pH 8.0, IC50: 0.0063 mM); N-(4-carbamimidoyl-benzyl)-2-(5-chloro-3-cyclobutylamino-2-oxo-6-phenyl-2H-pyrazin-1-yl)-acetamide (pH 8.0, IC50: 400 nM); N-(4-carbamimidoyl-benzyl)-2-(5-chloro-3-cyclohexylamino-2-oxo-6-phenyl-2H-pyrazin-1-yl)-acetamide (pH 8.0, IC50: 0.0014 mM); N-(4-carbamimidoyl-benzyl)-2-(5-chloro-3-ethylamino-2-oxo-6-phenyl-2H-pyrazin-1-yl)-acetamide (pH 8.0, IC50: 400 nM)
Inhibitors (-): N-(4-carbamimidoyl-benzyl)-2-(5-chloro-3-isopropylamino-2-oxo-6-phenyl-2H-pyrazin-1-yl)-acetamide (pH 8.0, IC50: 200 nM); N-(4-carbamimidoyl-benzyl)-2-(5-chloro-3-methylamino-2-oxo-6-phenyl-2H-pyrazin-1-yl)-acetamide (pH 8.0, IC50: 700 nM); N-(4-carbamimidoyl-benzyl)-2-(5-chloro-6-ethyl-2-oxo-3-phenethylamino-2H-pyrazin-1-yl)-acetamide (pH 8.0, IC50: 0.00345 mM); N-(4-carbamimidoyl-benzyl)-2-(5-chloro-6-methyl-2-oxo-3-phenethylamino-2H-pyrazin-1-yl)-acetamide (pH 8.0, IC50: 0.00428 mM); N-(4-carbamimidoyl-benzyl)-2-[5-chloro-2-oxo-3-phenethylamino-6-(2-trifluoromethyl-phenyl)-2H-pyrazin-1-yl]-acetamide (pH 8.0, IC50: 0.0027 mM); N-(4-carbamimidoyl-benzyl)-2-[5-chloro-2-oxo-3-phenethylamino-6-(3-trifluoromethyl-phenyl)-2H-pyrazin-1-yl]-acetamide (pH 8.0, IC50: 0.0029 mM); N-(4-carbamimidoyl-benzyl)-2-[5-chloro-2-oxo-6-phenyl-3-(1-propyl-butylamino)-2H-pyrazin-1-yl]-acetamide (pH 8.0, IC50: 0.0018 mM); N-(4-carbamimidoyl-benzyl)-2-[5-chloro-2-oxo-6-phenyl-3-(3-phenyl-propylamino)-2H-pyrazin-1-yl]-acetamide (pH 8.0, IC50: 0.0126 mM); N-(4-carbamimidoyl-benzyl)-2-[5-chloro-2-oxo-6-phenyl-3-(3-trifluoromethyl-benzylamino)-2H-pyrazin-1-yl]-acetamide (pH 8.0, IC50: 0.0063 mM); N-(4-carbamimidoyl-benzyl)-2-[5-chloro-2-oxo-6-phenyl-3-(4-phenyl-butylamino)-2H-pyrazin-1-yl]-acetamide (pH 8.0, IC50: 0.0041 mM); N-(4-carbamimidoyl-benzyl)-2-[5-chloro-3-(1,1-dioxo-tetrahydro-16-thiophen-3-ylamino)-2-oxo-6-phenyl-2H-pyrazin-1-yl]-acetamide (pH 8.0, IC50: 0.001 mM); N-(4-carbamimidoyl-benzyl)-2-[5-chloro-3-(1-ethyl-hexylamino)-2-oxo-6-phenyl-2H-pyrazin-1-yl]-acetamide (pH 8.0, IC50: 0.0098 mM); N-(4-carbamimidoyl-benzyl)-2-[5-chloro-3-(1-ethyl-propylamino)-2-oxo-6-phenyl-2H-pyrazin-1-yl]-acetamide (pH 8.0, IC50: 430 nM); N-(4-carbamimidoyl-benzyl)-2-[5-chloro-3-(1-methyl-butylamino)-2-oxo-6-phenyl-2H-pyrazin-1-yl]-acetamide (pH 8.0, IC50: 840 nM); N-(4-carbamimidoyl-benzyl)-2-[5-chloro-3-(1-methyl-pentylamino)-2-oxo-6-phenyl-2H-pyrazin-1-yl]-acetamide (pH 8.0, IC50: 900 nM); N-(4-carbamimidoyl-benzyl)-2-[5-chloro-3-(2,5-difluoro-benzylamino)-2-oxo-6-phenyl-2H-pyrazin-1-yl]-acetamide (pH 8.0, IC50: 0.0038 mM); N-(4-carbamimidoyl-benzyl)-2-[5-chloro-3-(2-dimethylamino-ethylamino)-2-oxo-6-phenyl-2H-pyrazin-1-yl]-acetamide (pH 8.0, IC50: 0.0209 mM); N-(4-carbamimidoyl-benzyl)-2-[5-chloro-3-(2-hydroxy-ethylamino)-2-oxo-6-phenyl-2H-pyrazin-1-yl]-acetamide (pH 8.0, IC50: 500 mM); N-(4-carbamimidoyl-benzyl)-2-[5-chloro-3-(2-methoxy-ethylamino)-2-oxo-6-phenyl-2H-pyrazin-1-yl]-acetamide (pH 8.0, IC50: 880 mM); N-(4-carbamimidoyl-benzyl)-2-[5-chloro-3-(2-morpholin-4-yl-ethylamino)-2-oxo-6-phenyl-2H-pyrazin-1-yl]-acetamide (pH 8.0, IC50: 0.008 mM); N-(4-carbamimidoyl-benzyl)-2-[5-chloro-3-(3,5-difluoro-benzylamino)-2-oxo-6-phenyl-2H-pyrazin-1-yl]-acetamide (pH 8.0, IC50: 0.006 mM); N-(4-carbamimidoyl-benzyl)-2-[5-chloro-3-(3-dimethylamino-propylamino)-2-oxo-6-phenyl-2H-pyrazin-1-yl]-acetamide (pH 8.0, IC50: 0.0176 mM); N-(4-carbamimidoyl-benzyl)-2-[5-chloro-3-(3-hydroxy-propylamino)-2-oxo-6-phenyl-2H-pyrazin-1-yl]-acetamide (pH 8.0, IC50: 500 nM); N-(4-carbamimidoyl-benzyl)-2-[5-chloro-3-(4-chloro-benzylamino)-2-oxo-6-phenyl-2H-pyrazin-1-yl]-acetamide (pH 8.0, IC50: 0.0043 mM); N-(4-carbamimidoyl-benzyl)-2-[5-chloro-3-(4-hydroxy-butylamino)-2-oxo-6-phenyl-2H-pyrazin-1-yl]-acetamide (pH 8.0, IC50: 600 nM); N-(4-carbamimidoyl-benzyl)-2-[5-chloro-3-(6-hydroxy-hexylamino)-2-oxo-6-phenyl-2H-pyrazin-1-yl]-acetamide (pH 8.0, IC50: 470 nM); N-(4-carbamimidoyl-benzyl)-2-[5-chloro-3-(isopropyl-methyl-amino)-2-oxo-6-phenyl-2H-pyrazin-1-yl]-acetamide (pH 8.0, IC50: 0.0091 mM); N-(4-carbamimidoyl-benzyl)-2-[5-chloro-3-cyclobutylamino-6-(2-hydroxy-phenyl)-2-oxo-2H-pyrazin-1-yl]-acetamide (pH 8.0, IC50: 340 nM); N-(4-carbamimidoyl-benzyl)-2-[5-chloro-3-cyclobutylamino-6-(3-hydroxy-phenyl)-2-oxo-2H-pyrazin-1-yl]-acetamide (pH 8.0, IC50: 200 nM); N-(4-carbamimidoyl-benzyl)-2-[5-chloro-6-(2-chloro-phenyl)-2-oxo-3-phenethylamino-2H-pyrazin-1-yl]-acetamide (pH 8.0, IC50: 0.003 mM)
Inhibitors (-): N-(4-carbamimidoyl-benzyl)-2-[5-chloro-6-(2-fluoro-phenyl)-2-oxo-3-phenethylamino-2H-pyrazin-1-yl]-acetamide (pH 8.0, IC50: 0.0018 mM); N-(4-carbamimidoyl-benzyl)-2-[5-chloro-6-(2-methoxy-phenyl)-2-oxo-3-phenethylamino-2H-pyrazin-1-yl]-acetamide (pH 8.0, IC50: 0.0016 mM); N-(4-carbamimidoyl-benzyl)-2-[5-chloro-6-(3-chloro-phenyl)-2-oxo-3-phenethylamino-2H-pyrazin-1-yl]-acetamide (pH 8.0, IC50: 0.00198 mM); N-(4-carbamimidoyl-benzyl)-2-[5-chloro-6-(3-dimethylamino-phenyl)-2-oxo-3-phenethylamino-2H-pyrazin-1-yl]-acetamide (pH 8.0, IC50: 0.0012 mM); N-(4-carbamimidoyl-benzyl)-2-[5-chloro-6-(3-fluoro-phenyl)-2-oxo-3-phenethylamino-2H-pyrazin-1-yl]-acetamide (pH 8.0, IC50: 0.0023 mM); N-(4-carbamimidoyl-benzyl)-2-[5-chloro-6-(3-methanesulfonylamino-phenyl)-2-oxo-3-phenethylamino-2H-pyrazin-1-yl]-acetamide (pH 8.0, IC50: 600 nM); N-(4-carbamimidoyl-benzyl)-2-[5-chloro-6-(3-methoxy-phenyl)-2-oxo-3-phenethylamino-2H-pyrazin-1-yl]-acetamide (pH 8.0, IC50: 0.0052 mM); N-(4-carbamimidoyl-benzyl)-2-[5-chloro-6-(3-methylamino-phenyl)-2-oxo-3-phenethylamino-2H-pyrazin-1-yl]-acetamide (pH 8.0, IC50: 600 nM); N-(4-carbamimidoyl-benzyl)-2-[5-chloro-6-(3-nitro-phenyl)-2-oxo-3-phenethylamino-2H-pyrazin-1-yl]-acetamide (pH 8.0, IC50: 0.00252 mM); N-(4-carbamimidoyl-benzyl)-2-[5-chloro-6-(4-chloro-phenyl)-2-oxo-3-phenethylamino-2H-pyrazin-1-yl]-acetamide (pH 8.0, IC50: 0.00888 mM); N-(4-carbamimidoyl-benzyl)-2-[5-chloro-6-(4-fluoro-phenyl)-2-oxo-3-phenethylamino-2H-pyrazin-1-yl]-acetamide (pH 8.0, IC50: 0.0081 mM); N-(4-carbamimidoyl-benzyl)-2-[5-chloro-6-(4-methoxy-phenyl)-2-oxo-3-phenethylamino-2H-pyrazin-1-yl]-acetamide (pH 8.0, IC50: 0.02345 mM); N-(4-carbamimidoyl-benzyl)-2-{5-chloro-2-oxo-6-phenyl-3-[2-(3-trifluoromethyl-phenyl)-ethylamino]-2H-pyrazin-1-yl}-acetamide (pH 8.0, IC50: 0.03 mM); N-(4-carbamimidoyl-benzyl)-2-{5-chloro-3-[2-(3-chloro-phenyl)-ethylamino]-2-oxo-6-phenyl-2H-pyrazin-1-yl}-acetamide (pH 8.0, IC50: 180 nM); N-(4-carbamimidoyl-benzyl)-2-{5-chloro-3-[2-(4-chloro-phenyl)-ethylamino]-2-oxo-6-phenyl-2H-pyrazin-1-yl}-acetamide (pH 8.0, IC50: 600 nM); N-(5-carbamimidoyl-pyridin-2-ylmethyl)-2-(2-oxo-3-phenethylamino-6-phenyl-2H-pyrazin-1-yl)-acetamide (pH 8.0, IC50: 0.0167 mM); N-(6-carbamimidoyl-pyridin-3-ylmethyl)-2-(2-oxo-3-phenethylamino-6-phenyl-2H-pyrazin-1-yl)-acetamide (pH 8.0, IC50: 0.0014 mM)
IC50: 0.000016 mM for 3-amino-5-[1-[2-([4-[amino(imino)methyl]benzyl]amino)-2-oxoethyl]-3-chloro-5-(isopropylamino)-6-oxo-1,6-dihydropyrazin-2-yl]benzoic acid (pH 8.0, IC50: 16 nM, potent and highly selective inhibitor, selectivity versus factor Xa and thrombin); 0.00002 mM for 2-[6-(3-amino-phenyl)-5-chloro-3-cyclobutylamino-2-oxo-2H-pyrazin-1-yl]-N-(4-carbamimidoyl-benzyl)-acetamide (pH 8.0, IC50: 20 nM); 0.00002 mM for 2-[6-(3-amino-phenyl)-5-chloro-3-isopropylamino-2-oxo-2H-pyrazin-1-yl]-N-(4-carbamimidoyl-benzyl)-acetamide (pH 8.0, IC50: 20 nM); 0.00007 mM for 2-[6-(3-amino-phenyl)-5-chloro-2-oxo-3-phenethylamino-2H-pyrazin-1-yl]-N-(4-carbamimidoyl-benzyl)-acetamide (pH 8.0, IC50: 70 nM); 0.00018 mM for N-(4-carbamimidoyl-benzyl)-2-{5-chloro-3-[2-(3-chloro-phenyl)-ethylamino]-2-oxo-6-phenyl-2H-pyrazin-1-yl}-acetamide (pH 8.0, IC50: 180 nM); 0.0002 mM for N-(4-carbamimidoyl-benzyl)-2-[5-chloro-3-cyclobutylamino-6-(3-hydroxy-phenyl)-2-oxo-2H-pyrazin-1-yl]-acetamide (pH 8.0, IC50: 200 nM); 0.0002 mM for N-(4-carbamimidoyl-benzyl)-2-(5-chloro-3-isopropylamino-2-oxo-6-phenyl-2H-pyrazin-1-yl)-acetamide (pH 8.0, IC50: 200 nM); 0.00034 mM for N-(4-carbamimidoyl-benzyl)-2-[5-chloro-3-cyclobutylamino-6-(2-hydroxy-phenyl)-2-oxo-2H-pyrazin-1-yl]-acetamide (pH 8.0, IC50: 340 nM); 0.00034 mM for N-(4-carbamimidoyl-benzyl)-2-(2-oxo-3-phenethylamino-6-phenyl-2H-pyrazin-1-yl)-acetamide (pH 8.0, IC50: 340 nM); 0.00036 mM for 3-[1-[(4-carbamimidoyl-benzylcarbamoyl)-methyl]-3-chloro-5-isopropylamino-6-oxo-1,6-dihydro-pyrazin-2-yl]-benzoic acid (pH 8.0, IC50: 360 nM); 0.0004 mM for N-(4-carbamimidoyl-benzyl)-2-(5-chloro-3-ethylamino-2-oxo-6-phenyl-2H-pyrazin-1-yl)-acetamide (pH 8.0, IC50: 400 nM); 0.0004 mM for N-(4-carbamimidoyl-benzyl)-2-(5-chloro-2-oxo-6-phenyl-3-propylamino-2H-pyrazin-1-yl)-acetamide (pH 8.0, IC50: 400 nM); 0.0004 mM for N-(4-carbamimidoyl-benzyl)-2-(5-chloro-3-cyclobutylamino-2-oxo-6-phenyl-2H-pyrazin-1-yl)-acetamide (pH 8.0, IC50: 400 nM); 0.00043 mM for N-(4-carbamimidoyl-benzyl)-2-(5-chloro-2-oxo-3-phenethylamino-6-o-tolyl-2H-pyrazin-1-yl)-acetamide (pH 8.0, IC50: 430 nM); 0.00043 mM for N-(4-carbamimidoyl-benzyl)-2-[5-chloro-3-(1-ethyl-propylamino)-2-oxo-6-phenyl-2H-pyrazin-1-yl]-acetamide (pH 8.0, IC50: 430 nM); 0.00045 mM for N-(3-[1-[(4-carbamimidoyl-benzylcarbamoyl)-methyl]-3-chloro-6-oxo-5-phenethylamino-1,6-dihydro-pyrazin-2-yl]-phenyl)-2,2,2-trifluoro-acetamide (pH 8.0, IC50: 450 nM); 0.00047 mM for N-(4-carbamimidoyl-benzyl)-2-[5-chloro-3-(6-hydroxy-hexylamino)-2-oxo-6-phenyl-2H-pyrazin-1-yl]-acetamide (pH 8.0, IC50: 470 nM); 0.0005 mM for N-(4-carbamimidoyl-benzyl)-2-[5-chloro-3-(3-hydroxy-propylamino)-2-oxo-6-phenyl-2H-pyrazin-1-yl]-acetamide (pH 8.0, IC50: 500 nM); 0.0006 mM for N-(4-carbamimidoyl-benzyl)-2-[5-chloro-6-(3-methylamino-phenyl)-2-oxo-3-phenethylamino-2H-pyrazin-1-yl]-acetamide (pH 8.0, IC50: 600 nM); 0.0006 mM for N-(4-carbamimidoyl-benzyl)-2-[5-chloro-6-(3-methanesulfonylamino-phenyl)-2-oxo-3-phenethylamino-2H-pyrazin-1-yl]-acetamide (pH 8.0, IC50: 600 nM); 0.0006 mM for N-(4-carbamimidoyl-benzyl)-2-{5-chloro-3-[2-(4-chloro-phenyl)-ethylamino]-2-oxo-6-phenyl-2H-pyrazin-1-yl}-acetamide (pH 8.0, IC50: 600 nM); 0.0006 mM for N-(4-carbamimidoyl-benzyl)-2-[5-chloro-3-(4-hydroxy-butylamino)-2-oxo-6-phenyl-2H-pyrazin-1-yl]-acetamide (pH 8.0, IC50: 600 nM); 0.00063 mM for N-(4-carbamimidoyl-benzyl)-2-(5-chloro-2-oxo-3-phenethylamino-6-phenyl-2H-pyrazin-1-yl)-acetamide (pH 8.0, IC50: 630 nM); 0.0007 mM for N-(4-carbamimidoyl-benzyl)-2-(5-chloro-3-methylamino-2-oxo-6-phenyl-2H-pyrazin-1-yl)-acetamide (pH 8.0, IC50: 700 nM); 0.0007 mM for 2-(3-allylamino-5-chloro-2-oxo-6-phenyl-2H-pyrazin-1-yl)-N-(4-carbamimidoyl-benzyl)-acetamide (pH 8.0, IC50: 700 nM); 0.00072 mM for N-(4-carbamimidoyl-benzyl)-2-(5-chloro-2-oxo-6-phenyl-3-prop-2-ynylamino-2H-pyrazin-1-yl)-acetamide (pH 8.0, IC50: 720 nM); 0.00077 mM for 2-(3-benzylamino-5-chloro-2-oxo-6-phenyl-2H-pyrazin-1-yl)-N-(4-carbamimidoyl-benzyl)-acetamide (pH 8.0, IC50: 770 nM)
IC50: 0.00078 mM for 3-[1-[(4-carbamimidoyl-benzylcarbamoyl)-methyl]-3-chloro-5-isopropylamino-6-oxo-1,6-dihydro-pyrazin-2-yl]-benzoic acid methyl ester (pH 8.0, IC50: 780 nM); 0.00084 mM for N-(4-carbamimidoyl-benzyl)-2-[5-chloro-3-(1-methyl-butylamino)-2-oxo-6-phenyl-2H-pyrazin-1-yl]-acetamide (pH 8.0, IC50: 840 nM); 0.00089 mM for 2-[3-(3-amino-propylamino)-5-chloro-2-oxo-6-phenyl-2H-pyrazin-1-yl]-N-(4-carbamimidoyl-benzyl)-acetamide (pH 8.0, IC50: 890 nM); 0.0009 mM for N-(4-carbamimidoyl-benzyl)-2-[5-chloro-3-(1-methyl-pentylamino)-2-oxo-6-phenyl-2H-pyrazin-1-yl]-acetamide (pH 8.0, IC50: 900 nM); 0.00098 mM for 2-[3-(4-amino-butylamino)-5-chloro-2-oxo-6-phenyl-2H-pyrazin-1-yl]-N-(4-carbamimidoyl-benzyl)-acetamide (pH 8.0, IC50: 980 nM); 0.001 mM for N-(4-carbamimidoyl-benzyl)-2-(5-chloro-2-oxo-3-phenethylamino-6-m-tolyl-2H-pyrazin-1-yl)-acetamide (pH 8.0, IC50: 0.001 mM); 0.001 mM for N-(4-carbamimidoyl-benzyl)-2-[5-chloro-3-(1,1-dioxo-tetrahydro-16-thiophen-3-ylamino)-2-oxo-6-phenyl-2H-pyrazin-1-yl]-acetamide (pH 8.0, IC50: 0.001 mM); 0.0012 mM for N-(4-carbamimidoyl-benzyl)-2-[5-chloro-6-(3-dimethylamino-phenyl)-2-oxo-3-phenethylamino-2H-pyrazin-1-yl]-acetamide (pH 8.0, IC50: 0.0012 mM); 0.0014 mM for N-(6-carbamimidoyl-pyridin-3-ylmethyl)-2-(2-oxo-3-phenethylamino-6-phenyl-2H-pyrazin-1-yl)-acetamide (pH 8.0, IC50: 0.0014 mM); 0.0014 mM for N-(4-carbamimidoyl-benzyl)-2-(5-chloro-3-cyclohexylamino-2-oxo-6-phenyl-2H-pyrazin-1-yl)-acetamide (pH 8.0, IC50: 0.0014 mM); 0.0016 mM for N-(4-carbamimidoyl-benzyl)-2-[5-chloro-6-(2-methoxy-phenyl)-2-oxo-3-phenethylamino-2H-pyrazin-1-yl]-acetamide (pH 8.0, IC50: 0.0016 mM); 0.00161 mM for 2-[6-(3-acetylamino-phenyl)-5-chloro-2-oxo-3-phenethylamino-2H-pyrazin-1-yl]-N-(4-carbamimidoyl-benzyl)-acetamide (pH 8.0, IC50: 0.00161 mM); 0.0018 mM for N-(4-carbamimidoyl-benzyl)-2-[5-chloro-6-(2-fluoro-phenyl)-2-oxo-3-phenethylamino-2H-pyrazin-1-yl]-acetamide (pH 8.0, IC50: 0.0018 mM); 0.0018 mM for N-(4-carbamimidoyl-benzyl)-2-[5-chloro-2-oxo-6-phenyl-3-(1-propyl-butylamino)-2H-pyrazin-1-yl]-acetamide (pH 8.0, IC50: 0.0018 mM); 0.00198 mM for N-(4-carbamimidoyl-benzyl)-2-[5-chloro-6-(3-chloro-phenyl)-2-oxo-3-phenethylamino-2H-pyrazin-1-yl]-acetamide (pH 8.0, IC50: 0.00198 mM); 0.0021 mM for 2-[3-(2-amino-ethylamino)-5-chloro-2-oxo-6-phenyl-2H-pyrazin-1-yl]-N-(4-carbamimidoyl-benzyl)-acetamide (pH 8.0, IC50: 0.0021 mM); 0.0023 mM for N-(4-carbamimidoyl-benzyl)-2-[5-chloro-6-(3-fluoro-phenyl)-2-oxo-3-phenethylamino-2H-pyrazin-1-yl]-acetamide (pH 8.0, IC50: 0.0023 mM); 0.00252 mM for N-(4-carbamimidoyl-benzyl)-2-[5-chloro-6-(3-nitro-phenyl)-2-oxo-3-phenethylamino-2H-pyrazin-1-yl]-acetamide (pH 8.0, IC50: 0.00252 mM); 0.0027 mM for N-(4-carbamimidoyl-benzyl)-2-[5-chloro-2-oxo-3-phenethylamino-6-(2-trifluoromethyl-phenyl)-2H-pyrazin-1-yl]-acetamide (pH 8.0, IC50: 0.0027 mM); 0.0029 mM for N-(4-carbamimidoyl-benzyl)-2-[5-chloro-2-oxo-3-phenethylamino-6-(3-trifluoromethyl-phenyl)-2H-pyrazin-1-yl]-acetamide (pH 8.0, IC50: 0.0029 mM); 0.003 mM for N-(4-carbamimidoyl-benzyl)-2-[5-chloro-6-(2-chloro-phenyl)-2-oxo-3-phenethylamino-2H-pyrazin-1-yl]-acetamide (pH 8.0, IC50: 0.003 mM); 0.003 mM for 2-[3-(4-tert-butyl-cyclohexylamino)-5-chloro-2-oxo-6-phenyl-2H-pyrazin-1-yl]-N-(4-carbamimidoyl-benzyl)-acetamide (pH 8.0, IC50: 0.003 mM); 0.0032 mM for 2-(3-butylamino-5-chloro-2-oxo-6-phenyl-2H-pyrazin-1-yl)-N-(4-carbamimidoyl-benzyl)-acetamide (pH 8.0, IC50: 0.0032 mM); 0.00345 mM for N-(4-carbamimidoyl-benzyl)-2-(5-chloro-6-ethyl-2-oxo-3-phenethylamino-2H-pyrazin-1-yl)-acetamide (pH 8.0, IC50: 0.00345 mM); 0.0038 mM for N-(4-carbamimidoyl-benzyl)-2-[5-chloro-3-(2,5-difluoro-benzylamino)-2-oxo-6-phenyl-2H-pyrazin-1-yl]-acetamide (pH 8.0, IC50: 0.0038 mM); 0.0041 mM for N-(4-carbamimidoyl-benzyl)-2-[5-chloro-2-oxo-6-phenyl-3-(4-phenyl-butylamino)-2H-pyrazin-1-yl]-acetamide (pH 8.0, IC50: 0.0041 mM); 0.00414 mM for N-(4-carbamimidoyl-benzyl)-2-(5-chloro-2-oxo-3-phenethylamino-6-p-tolyl-2H-pyrazin-1-yl)-acetamide (pH 8.0, IC50: 0.00414 mM)